MNXR166721: pentalenene oxygenase

Reaction: 4 oxidized [2Fe-2S]-[ferredoxin] (MNXM1089881) + pentalen-13-al (MNXM733307) + 3 H2O (WATER) = 4 reduced [2Fe-2S]-[ferredoxin] (MNXM1089882) + pentalenene (MNXM1585) + 2 O2 (MNXM735438)
Not balanced or not checked.
Compounds:
- oxidized [2Fe-2S]-[ferredoxin] (MNXM1089881; rheaG:10000)
- pentalen-13-al (MNXM733307; chebi:63244), C15H22O, charge 0, SMILES C[C@@H]1CC[C@H]2C(C=O)=C[C@@H]3CC(C)(C)C[C@@]132
- H2O (WATER; mnx:WATER), H2O, charge 0, SMILES [H]O[H]
- reduced [2Fe-2S]-[ferredoxin] (MNXM1089882; rheaG:10001)
- pentalenene (MNXM1585; chebi:17251), C15H24, charge 0, SMILES CC1=C[C@@H]2CC(C)(C)C[C@@]23[C@H](C)CC[C@@H]13
- O2 (MNXM735438; chebi:15379), O2, charge 0, SMILES O=O
EC numbers: 1.14.15.32 (pentalenene oxygenase)

The same reaction in each source database:
- Rhea 31699: pentalenene + 4 reduced [2Fe-2S]-[ferredoxin] + 2 O2 + 4 H(+) = pentalen-13-al + 4 oxidized [2Fe-2S]-[ferredoxin] + 3 H2O
